EC 2.7.4.1: polyphosphate kinase (BRENDA) (part 1 of 6)
Reaction: ATP + (Phosphate)n = ADP + (phosphate)n+1
Class: Transferases > Transferring phosphorus-containing groups > Phosphotransferases with a phosphate group as acceptor
Synonyms: ATP:polyphosphate phosphotransferase, class II polyphosphate kinase, family-2 polyphosphate kinase, glycogen-bound polyphosphate kinase, kinase, polyphosphate (phosphorylating), PA3455 protein, plyphosphate kinase 1, poly P kinase 1, poly(P) kinase 1, poly(P) kinase 2, poly-P kinase, poly-P kinase 1, polyP kinase, polyphosphate kinase, polyphosphate kinase 1, polyphosphate kinase 2, polyphosphate kinase 3, polyphosphate kinase-1, polyphosphate kinase-2, polyphosphate-dependent nucleoside diphosphate kinase, polyphosphoric acid kinase, PPK, PPK1, PPK2, PPK2-1, PPK2-2, PPK2-3, PPK2a, PPK2B, PPK2c, PPK2d, PPK2e, PPK3, SMc02148 protein, SPO0224, SPO1256, SPO1727
MetaCyc pathways: polyphosphate metabolism

Muhammed, A. Studies on biosynthesis of polymetaphosphate by an enzyme from Corynebacterium xerosis (1961), Biochim. Biophys. Acta, 54, 121-132.
Organisms: Corynebacterium xerosis
Substrates and products: ATP + (phosphate)n => ADP + (phosphate)n+1
Metals and ions: Mg2+ (required for activity); Mg2+ (maximal activity at 12-13 mM)
Inhibitors (-): (NH4)2SO4 (40 mM, almost complete inhibition); ADP; AMP (at high concentrations); not inhibited by NaCl
Specific activity: 0.15 µmol/min/mg
pH optimum: 7.4
pH range: 6.8-8.8 (approx. half-maximal activity at pH 6.8 and pH 8.8)
Temperature optimum: 37 °C (assay at)
Stability: dialysis against 100 mM NaCl or 25 mM Tris-HCl buffer, pH 7.4 at 0-2°C for 15 h completely inactivates, phosphate, boiled cell extract or complex salt mixture does not restore activity
Storage: -15°C, 6-8 weeks, no loss of activity
Purification: protamine sulfate, alumina gel, acetone

Kornberg, A.; Kornberg, S.R.; Simms, E.S. metaphosphate synthesis by an enzyme from Escherichia coli (1956), Biochim. Biophys. Acta, 20, 215-227.
Organisms: Escherichia coli
Substrates and products: ATP + (phosphate)n -> ADP + (phosphate)n+1 (incorporates gamma-phosphate of ATP into long-chain polyphosphate molecules)
Metals and ions: Mg2+ (required for activity)
Activators (+): (NH4)2SO4
Inhibitors (-): ADP (0.08 mM, complete inhibition); diphosphate (weak inhibition); F- (5 mM, complete inhibition); not inhibited by 2,4-dinitrophenol or potassium arsenate
KM: 1.4 mM for ATP
Specific activity: 1.07 µmol/min/mg
pH optimum: 7.2 (phosphate buffer less effective than Tris-HCl buffer)
pH range: 6.2-8.2 (approx. 45% of maximal activity at pH 6.2, approx. 75% of maximal activity at pH 8.2)
Temperature optimum: 37 °C (assay at)
pH stability: 4 (10 min, acetate buffer treatment, 90% loss of activity at 0°C); 5 (10 min, acetate buffer treatment, 70% loss of activity at 0°C)
Thermal stability: 55 °C (5 min, 27% loss of activity); 60 °C (5 min, 93% loss of activity)
Stability: stable to repeated freeze-thawing cycles
Storage: -13°C, at least 6 weeks
Purification: streptomycin sulfate, ammonium sulfate

Levinson, S.L.; Jacobs, L.H.; Krulwich, T.A.; Li, H.C. Purification and characterization of a polyphosphate kinase from Arthrobacter atrocyaneus (1975), J. Gen. Microbiol., 88, 65-74.
Organisms: Sinomonas atrocyanea
Substrates and products: ATP + (phosphate)n -> ADP + (phosphate)n+1 (incorporates gamma-phosphate of ATP into long-chain polyphosphate molecules); ATP + phosphate -> ADP + diphosphate
Metals and ions: Mg2+ (required for activity); Mg2+ (inhibitory above 6 mM); Mg2+ (active substrate: MgATP); Mn2+ (activation, can replace Mg2+); Mn2+ (maximal activity at 1.0-2.0 mM, inhibition above 2 mM); Mn2+ (active substrate: MnATP)
Activators (+): basic protein (activation); basic protein (can substitute for histone); bovine serum albumin (activation, can substitute for histone only in the absence of phosphate); casein (activation, can substitute for histone only in the absence of phosphate); histone (required for activity); phosphate
Inhibitors (-): ADP (4 mM, product inhibition); ATP (free form, above 0.008 mM); diphosphate (1 mM, complete inhibition); F- (20 mM, complete inhibition); Mg2+ (free form, above 6 mM, activating below); Mn2+ (free form, above 2 mM, activating below); MnATP2- (at high concentrations, above 0.6 mM, activating below)
KM: 0.53 mM for ATP (pH 7.0, 30°C); 0.53 mM for ATP (ATP in form of MnATP2-); 1.67 mM for phosphate (pH 7.0, 30°C)
Specific activity: 0.82 µmol/min/mg
pH optimum: 6-7
pH range: 5-8 (approx. half-maximal activity at pH 5.0 and pH 8.0)
Temperature optimum: 30 °C (assay at)
Storage: 5°C, at least 6 months
Purification: ammonium sulfate, DEAE-cellulose, Sephadex G-200

Murata, K.; Uchida, T.; Kato, J.; Chibata, I. Polyphosphate kinase: distribution, some properties and its applicatin as an ATP regeneration system (1988), Agric. Biol. Chem., 52, 1471-1477.
Organisms: Achromobacter butyri, Alcaligenes faecalis, Bacillus subtilis, Clavibacter michiganensis subsp. sepedonicus, Corynebacterium ammoniagenes, Escherichia coli, Escherichia coli B / ATCC 11303, Klebsiella aerogenes, Komagataeibacter xylinus, Micrococcus flavus, Micrococcus luteus, Pseudomonas aeruginosa, Sinomonas atrocyanea, [Brevibacterium] flavum
Substrates and products: ATP + (phosphate)n => ADP + (phosphate)n+1 [Bacillus subtilis, Klebsiella aerogenes, [Brevibacterium] flavum, Komagataeibacter xylinus, Micrococcus flavus, Clavibacter michiganensis subsp. sepedonicus, Sinomonas atrocyanea, Achromobacter butyri]; ATP + (phosphate)n -> ADP + (phosphate)n+1 (phosphate polymers act as templates for polyphosphate synthesis, e.g. tetrapolyphosphate, trimetaphosphate or tetrametaphosphate) [Alcaligenes faecalis, Pseudomonas aeruginosa, Micrococcus luteus, Corynebacterium ammoniagenes, Sinomonas atrocyanea]; ATP + (phosphate)n <=> ADP + (phosphate)n+1 (phosphate polymers act as templates for polyphosphate synthesis, e.g. tetrapolyphosphate, trimetaphosphate or tetrametaphosphate) [Escherichia coli, Escherichia coli B / ATCC 11303]
Metals and ions: Mg2+ (activation) [Alcaligenes faecalis, Escherichia coli, Pseudomonas aeruginosa, Micrococcus luteus, Corynebacterium ammoniagenes, Sinomonas atrocyanea]
Activators (+): basic protein (activation) [Alcaligenes faecalis, Escherichia coli, Pseudomonas aeruginosa, Micrococcus luteus, Corynebacterium ammoniagenes, Sinomonas atrocyanea]; histamine [Sinomonas atrocyanea]; Polyamine (activation, Arthrobacter atrocyaneus) [Sinomonas atrocyanea]; protamine [Escherichia coli, Sinomonas atrocyanea]; putrescine [Sinomonas atrocyanea]; spermidine [Sinomonas atrocyanea]; spermine [Sinomonas atrocyanea]
Temperature optimum: 30 °C (assay at) [Alcaligenes faecalis, Escherichia coli, Pseudomonas aeruginosa, Micrococcus luteus, Corynebacterium ammoniagenes, Sinomonas atrocyanea]
Purification: partial purification [Escherichia coli]

Li, H.C.; Brown, G.G. Orthophosphate and histone dependent polyphosphate kinase from E. coli (1973), Biochem. Biophys. Res. Commun., 53, 875-881.
Organisms: Escherichia coli
Protein: strain K-12, Crooke's strain
Natural substrates and products: ATP + (phosphate)n <=> ADP + (phosphate)n+1 (involved in phosphate metabolism of bacteria)
Substrates and products: ATP + (phosphate)n -> ADP + (phosphate)n+1
Metals and ions: Mg2+ (activation); Mn2+ (activation, can replace Mg2+)
Activators (+): basic protein (activation); bovine serum albumin (activation, can substitute for histone only in the absence of phosphate); casein (activation, can substitute for histone only in the absence of phosphate); histone (strong inhibition of reverse reaction); histone (maximum activation in the presence of 20 mM phosphate); phosphate (inhibiton above 20 mM); phosphate (required for activity, only in the presence of histone); protamine (required for maximal activity)
Inhibitors (-): ADP (0.2 mM, complete inhibition); diphosphate (1 mM, complete inhibition); F- (20 mM, complete inhibition); histone (reverse reaction, strong, activates forward reaction in the presence of phosphate); KCl; not inhibited by 3',5'-adenosine monophosphate; NaCl; phosphate (above 20 mM; activates in the presence of histone)
KM: 1.4 mM for ATP (pH 7.0, 30°C)
Specific activity: 0.15 µmol/min/mg
pH optimum: 7
Temperature optimum: 30 °C (assay at)
Purification: ammonium sulfate, DEAE-cellulose, Sephadex G-200

Ahn, K.; Kornberg, A. Polyphosphate kinase from Escherichia coli. Purification and demonstration of a phosphoenzyme intermediate (1990), J. Biol. Chem., 265, 11734-11739.
Organisms: Escherichia coli
Substrates and products: ATP + (phosphate)n -> ADP + (phosphate)n+1 (autophosphorylation, i.e. the gamma-phosphate of ATP becomes covalently attached to the enzyme under condition of polyphosphate synthesis, 0.52-0.92 mol phosphate per mol enzyme; product: via phosphorylated enzyme intermediate); ATP + (phosphate)n -> ADP + (phosphate)n+1 (no primer substrate required; product: via phosphorylated enzyme intermediate)
Metals and ions: Mg2+ (activation); Mg2+ (maximal activity at 5-10 mM at 1 mM ATP); Mn2+ (activation, can replace Mg2+); Mn2+ (2 mM, 22% of activation with Mg2+); not activated by Ca2+; Zn2+ (activation, 0.4 mM, 10% as effective as Mg2+)
Activators (+): (NH4)2SO4 (activation, up to 100 mM, inhibition at higher concentrations); Tetrapolyphosphate (activation, removes lag-phase in synthesis at low ATP-levels, not phosphate, diphosphate or tripolyphosphate)
Inhibitors (-): (NH4)2SO4 (activation up to 100 mM; inhibition at higher concentrations; strong inhibition); ADP (50%, 70% and 93% inhibition at 0.08 mM, 0.15 mM and 0.2 mM ADP, respectively); KCl (50 mM, 50% inhibition)
Ki: 0.09 mM for ADP (pH 7.2, 37°C)
KM: 2 mM for ATP (pH 7.2, 37°C)
kcat: 23.6 s-1 for ATP
Specific activity: 0.003 µmol/min/mg
Subunits: tetramer (4 * 69000, SDS-PAGE)
Molecular weight: 69000 Da (4 * 69000, SDS-PAGE); 266000 Da (gel filtration); 270000 Da (glycerol density gradient centrifugation)
Temperature optimum: 37 °C (assay at)
Purification: ammonium sulfate, phosphocellulose, DEAE-cellulose, Mono S

Haeusler, P.A.; Dieter, L.; Rittle, K.J.; Shepler, L.S.; Paszkowski, A.L.; Moe, O.A. Catalytic properties of Escherichia coli polyphosphate kinase: an enzyme for ATP regeneration (1992), Biotechnol. Appl. Biochem., 15, 125-133.
Organisms: Escherichia coli
Substrates and products: ADP + (phosphate)n+1 <=> ATP + (phosphate)n; ATP + (phosphate)n <=> ADP + (phosphate)n+1 (best substrates are polyphosphates with more than 132 residues); ATP + (phosphate)n <=> ADP + (phosphate)n+1 (no activity with phosphates of 5 residues or below)
Metals and ions: Co2+ (1.5-2.5fold lower activation than with Mg2+, inhibitory with Mg2+ as activator); Mg2+ (activation); Mg2+ (maximal activity at 10 mM); Mn2+ (activation, can replace Mg2+); Mn2+ (1.5-2.5fold lower activation than with Mg2+); not activated by Ca2+
Inhibitors (-): Ca2+ (1 mM, 10% inhibition); Co2+ (1 mM, 40% inhibition); Cu2+ (0.1 mM, 92% inhibition, 1 mM, complete inhibition); Mn2+ (weak inhibition at 10 mM Mg2+); Zn2+ (0.1 mM, 67% inhibition, 1 mM, complete inhibition)
KM: 0.072 mM for ADP (pH 5.5, 25°C); 0.18 mM for ADP (pH 6.5-8.5, 25°C)
pH optimum: 7.2
pH range: 5.5-8.5 (approx. 19% of maximal activity at pH 5.5 and pH 8.5)
Temperature optimum: 25 °C (assay at)
Purification: partial purification

Suzuki, H.; Kaneko, T.; Ikeda, Y. Properties of polyphosphate kinase prepared from mycobacterium smegmatis (1972), Biochim. Biophys. Acta, 268, 381-390.
Organisms: Mycolicibacterium smegmatis
Substrates and products: ADP + (phosphate)n+1 <=> ATP + (phosphate)n (substrates are polyphosphates or hexametaphosphate); ADP + (phosphate)n+1 <=> ATP + (phosphate)n (no activity with GDP, diphosphate or tripolyphosphate); ATP + (phosphate)n <=> ADP + (phosphate)n+1
Metals and ions: Mg2+ (required for activity); Mg2+ (maximal activity at 2 mM); Mn2+ (slightly); Mn2+ (activation, can replace Mg2+); not activated by Ca2+
Inhibitors (-): ADP (substrate inhibition); AMP (15% and 70% inhibition of the forward reaction at AMP/ADP ratios of 1 and 10, respectiverly); ATP (substrate inhibition, at high concentrations); EDTA (10 mM, complete inhibition); F- (5 mM, 75% inhibition); Mg2+ (8 mM, complete inhibition); phosphate (5.5 mM and 11 mM, 33% and 49% inhibition of forward reaction)
KM: 1 mM for Polyphosphate; 1.1 mM for ADP (pH 6.0, 37°C); 2.5 mM for ATP (pH 6.0, 37°C)
Specific activity: 0.18 µmol/min/mg
pH optimum: 6.3-6.5
pH range: 5.8-7 (approx. half-maximal activity at pH 5.8, approx. 85% of maximal activity at pH 7.0)
Temperature optimum: 37 °C (assay at)
Storage: -20°C, 1 month, no loss of activity
Purification: ammonium sulfate, Sephadex G-200

Robinson, N.A.; Clark, J.E.; Wood, H.G. Polyphosphate kinase from Propionibacterium shermanii. Demonstration that polyphosphates are primers and determination of the size of the synthesized polyphosphate (1987), J. Biol. Chem., 262, 5216-5222.
Organisms: Propionibacterium freudenreichii subsp. shermanii
Reaction and mechanism: ATP + (phosphate)n = ADP + (phosphate)n+1 (short chain polyphosphates are incorporated at the ends of the long chain product)
Substrates and products: ATP + (phosphate)n -> ADP + (phosphate)n+1 (strictly processive mechanism of polyphosphate elongation, phosphate or short-chains of polyphosphates serve as primers, majority of the synthesized polyphosphates is 750 residues long; product: polyphosphate as primer: product with 750 residues, phosphate as primer: product with 300-2000 residues, i.e. major form with chain length of 2000)
Activators (+): phosphate (10fold higher rate of polyphosphate synthesis)
Specific activity: 0.73 µmol/min/mg
Subunits: monomer (1 * 85000, SDS-PAGE)
Molecular weight: 83000 Da (native PAGE); 85000 Da (gel filtration)
Storage: 4°C, in 20 mM Tris-HCl buffer, pH 7.6, 200 mM NaCl, 10% glycerol, 1 mM EDTA, 0.7 mM 2-mercaptoethanol, at least 1 month
Purification: ammonium sulfate, DE52, hydroxylapatite

Robinson, N.A.; Wood, H.G. Polyphosphate kinase from Propionibacterium shermanii. Demonstration that the synthesis and utilization of polyphosphate is by a processive mechanism (1986), J. Biol. Chem., 261, 4481-4485.
Organisms: Propionibacterium freudenreichii subsp. shermanii
Reaction and mechanism: ATP + (phosphate)n = ADP + (phosphate)n+1 (mechanism); ATP + (phosphate)n = ADP + (phosphate)n+1 (both polyphosphate synthesis and polyphosphate utilization follow a processive mechanism)
Substrates and products: ATP + (phosphate)n <=> ADP + (phosphate)n+1
Activators (+): basic protein (activation)

Mühlradt, P.F. Synthesis of high molecular weight polyphosphate with a partially purified enzyme from Salmonella (1971), J. Gen. Microbiol., 68, 115-122.
Organisms: Salmonella enterica subsp. enterica serovar Minnesota
Substrates and products: ATP + (phosphate)n -> ADP + (phosphate)n+1 (enzyme synthesizes polyphosphates of 300000-400000 Da)
Metals and ions: K2SO4 (activation); not activated by NH4Cl
Activators (+): (NH4)2SO4
Inhibitors (-): ADP (0.25 mM, approx. 50% inhibition, 1 mM, complete inhibition)
KM: 1.25 mM for ATP (pH 8.0, 25°C)
Specific activity: 0.047 µmol/min/mg
Localisation: soluble in the presence of nucleic acid, sediments upon ultracentrifugation at 150000 g for 3 h; spheroplast
Temperature optimum: 25 °C (assay at)
Purification: ammonium sulfate, DEAE-cellulose

Skórko, R.; Osipiuk, J.; Stetter, K.O. Glycogen-bound polyphosphate kinase from the archaebacterium Sulfolobus acidocaldarius (1989), J. Bacteriol., 171, 5162-5164.
Organisms: Sulfolobus acidocaldarius
Protein: strain DSM 639
Natural substrates and products: ATP + (phosphate)n -> ADP + (phosphate)n+1
Substrates and products: ATP + (phosphate)n -> ADP + (phosphate)n+1 (glycogen-bound polyphosphate kinase); ATP + (phosphate)n -> ADP + (phosphate)n+1 (the enzyme does not require the presence of histones for its activity)
Cofactors: ATP
Metals and ions: K+ (activation); KCl (activates); Mg2+ (stimulates); Mg2+ (activation); Mg2+ (50% as effective as Mn2+); Mn2+ (maximal activity at 2 mM); Mn2+ (stimulates, preferred metal ion)
Activators (+): only active as glycogen-enzyme complex
Inhibitors (-): ADP (2 mM, 50% inhibition of glycogen-bound polyphosphate kinase; product inhibition, about 50% inhibition at 2 mM); ammonium hydrochloride (50% inhibition at 200 mM); ATP (20% substrate inhibition at 2.4 mM); F- (2 mM, 25% inhibition of glycogen-bound polyphosphate kinase); hydrolyzed glycogen (complete inhibition); enzymatic hydrolysis of glycogen; NH4Cl (200 mM, approx. 50% inhibition of glycogen-bound polyphosphate kinase); phosphate (2 mM, 50% inhibition of glycogen-bound polyphosphate kinase; strong inhibition); Polyphosphate (substrate inhibition at 2 mM); Sodium fluoride (slight inhibition)
KM: exponential kinetics; 0.075 mM for ATP (pH 7.0, 75°C); 0.075 mM for ATP (pH 7.0, 75°C, glycogen-complexed enzyme)
Localisation: glycogen-bound
Post-translational modification: glycogen-bound polyphosphate kinase
Subunits: x * 57000, glycogen-complexed enzyme, SDS-PAGE
Molecular weight: 57000 Da (x * 57000, glycogen-complexed enzyme, SDS-PAGE)
pH optimum: 7 (assay at)
Temperature optimum: 75 °C; 75 °C (assay at)
pI: 5.6-6.7 (several spots, isoelectric focusing)
Stability: enzymatic hydrolysis of glycogen inactivates
Purification: native enzyme as glycogen complex partially from crude extract by isopycnic centrifugation in CsCl, followed by dialysis; partial purification
Names used: glycogen-bound polyphosphate kinase; poly-P kinase

Tinsley, c.R.; Manjula, B.N.; Gotschlich, E.C. Purification and characterization of polyphosphate kinase from Neisseria meningitidis (1993), Infect. Immun., 61, 3703-3710.
Organisms: Neisseria gonorrhoeae, Neisseria meningitidis, Neisseria meningitidis BNCV
Protein: BNCV [Neisseria meningitidis, Neisseria meningitidis BNCV]
Substrates and products: ATP + (phosphate)n -> ADP + (phosphate)n+1 (autophosphorylation, i.e. the gamma-phosphate of ATP becomes covalently attached to the enzyme under condition of polyphosphate synthesis, 0.52-0.92 mol phosphate per mol enzyme) [Neisseria gonorrhoeae, Neisseria meningitidis, Neisseria meningitidis BNCV]; ATP + phosphate <=> ADP + diphosphate [Neisseria meningitidis, Neisseria meningitidis BNCV]
Metals and ions: Mg2+ [Neisseria gonorrhoeae, Neisseria meningitidis]
Inhibitors (-): ADP [Neisseria gonorrhoeae, Neisseria meningitidis]
KM: 1.5 mM for ATP [Neisseria meningitidis]
kcat: 47 s-1 for phosphate [Neisseria meningitidis]
Post-translational modification: side-chain modification (enzyme is phosphorylated during the reaction, probably at an arginine residue) [Neisseria meningitidis]

Zaiss, U. Physiological and ecological studies on the regulation of phosphate storage of Oscillatoria redekei. I. enzyme kinetics of polyphosphate kinase (1985), Arch. Hydrobiol. Suppl., 72, 49-80.
Organisms: Limnothrix redekei
Protein: cyanobacterium
Substrates and products: ATP + (phosphate)n -> ADP + (phosphate)n+1
Metals and ions: Mg2+; not activated by Na+ and polyphosphate
Inhibitors (-): (NH4)2SO4 (strong inhibition); ADP (competitive inhibition); not inhibited by KCl; not inhibited by NaCl; not inhibited by phosphate; not inhibited by polyphosphate
pH optimum: 7.4
Temperature optimum: 30 °C
Storage: -20°C, continuous decrease of activity over a period of more than 100 days

Hoffmann-Ostenhof, O.; Kenedy, J.; Keck, K.; Gabriel, O.; Schnfellinger, H.W. Ein neues Phosphat-bertragendes Ferment aus Hefe (1954), Biochim. Biophys. Acta, 14, 285.
Organisms: Saccharomyces cerevisiae
Substrates and products: ADP + (phosphate)n+1 <=> ATP + (phosphate)n (no activity with AMP); ATP + (phosphate)n <=> ADP + (phosphate)n+1 (no activity with AMP)
Inhibitors (-): F- (10 mM, complete inhibition)
pH optimum: 6.7

Kuroda, A.; Kornberg, A. Polyphosphate kinase as a nucleoside diphosphate kinase in Escherichia coli and Pseudomonas aeruginosa (1997), Proc. Natl. Acad. Sci. USA, 94, 439-442.
Organisms: Escherichia coli, Pseudomonas aeruginosa
Natural substrates and products: CDP + (phosphate)n+1 => CTP + (phosphate)n [Escherichia coli, Pseudomonas aeruginosa]; dADP + (phosphate)n+1 => dATP + (phosphate)n [Escherichia coli]; dCDP + (phosphate)n+1 => dCTP + (phosphate)n [Escherichia coli]; dGDP + (phosphate)n+1 => dGTP + (phosphate)n [Escherichia coli]; GDP + (phosphate)n+1 => GTP + (phosphate)n (efficiency of NDP substrates in descending order: ADP, dADP, dGDP, GDP, TDP, UDP, CDP, dCDP) [Escherichia coli]; GDP + (phosphate)n+1 => GTP + (phosphate)n (10times higher activity than Escherichia coli polyphosphate kinase) [Pseudomonas aeruginosa]; TDP + (phosphate)n+1 => TTP + (phosphate)n [Escherichia coli]; UDP + (phosphate)n+1 => UTP + (phosphate)n [Escherichia coli, Pseudomonas aeruginosa]
Substrates and products: ADP + (phosphate)n+1 <=> ATP + (phosphate)n [Escherichia coli, Pseudomonas aeruginosa]; GDP + (phosphate)n+2 => guanosine 5'-tetraphosphate + (phosphate)n (diphosphate group transfer) [Escherichia coli]
Activators (+): (NH4)2SO4 (40 mM, approx. 14fold activation of ATP synthesis) [Escherichia coli]
KM: 0.25 mM for ADP (pH 7.2, 37°C) [Escherichia coli]; 0.63 mM for GDP (pH 7.2, 37°C) [Escherichia coli]
kcat: 0.0883 s-1 for GDP (pH 7.2, 37°C) [Escherichia coli]; 0.117 s-1 for UDP (pH 7.2, 37°C) [Escherichia coli]; 0.167 s-1 for CDP (pH 7.2, 37°C) [Escherichia coli]; 10.5 s-1 for ADP (pH 7.2, 37°C) [Escherichia coli]
Localisation: membrane (crude membrane fractions contain virtually all the polyphosphate kinase activity catalyzing the synthesis of ATP from ADP and polyphosphate) [Escherichia coli]

Noguchi, T.; Shiba, T. Use of Escherichia coli polyphosphate kinase for oligosaccharide synthesis (1998), Biosci. Biotechnol. Biochem., 62, 1594-1596.
Organisms: Escherichia coli
Cloning: overexpression in Escherichia coli
Application: synthesis (used in place of pyruvate kinase and phosphoenol pyruvate for NTP regeneration followed by synthesis of sugar nucleotides in a cyclic synthesis system for oligosaccharides)

Shiba, T.; Tsutsumi, K.; Ishige, K.; Noguchi, T. Inorganic polyphosphate and polyphosphate kinase: their novel biological functions and applications (2000), Biochemistry, 65, 315-323.
Organisms: Escherichia coli
Natural substrates and products: ATP + (phosphate)n -> ADP + (phosphate)n+1 (polyphosphate kinase may be involved in nucleotide metabolism)
Post-translational modification: side-chain modification (autophosphorylation using polyphosphate as phospho-donor)
Application: synthesis

Trelstad, P.L.; Purdhani, P.; Geissdorfer, W.; Hillen, W.; Keasling, J.D. Polyphosphate kinase of Acinetobacter sp. strain ADP1: purification and characterization of the enzyme and its role during changes in extracellular phosphate levels (1999), Appl. Environ. Microbiol., 65, 3780-3786.
Organisms: Acinetobacter baylyi ADP1
Substrates and products: ATP + (phosphate)n => ADP + (phosphate)n+1
Metals and ions: Mg2+ (maximal activity at 10 mM)
Specific activity: 0.012 µmol/min/mg
Subunits: monomer (1 * 79000, SDS-PAGE)
Molecular weight: 79000 Da (gel filtration, native PAGE)
pH optimum: 7-8
Temperature optimum: 40 °C
Temperature range: 20-60 °C
Purification: ammonium sulfate, phosphocellulose, DEAE-Sepharose

Tzeng, C.M.; Kornberg, A. The multiple activities of polyphosphate kinase of Escherichia coli and their subunit structure determined by radiation target analysis (2000), J. Biol. Chem., 275, 3977-3983.
Organisms: Escherichia coli
Substrates and products: ATP + (phosphate)n -> ADP + (phosphate)n+1 (product: polyphosphate chains of lenths of 700-800 residues); GDP + (phosphate)n+1 -> GTP + (phosphate)n; GDP + (phosphate)n+2 -> guanosine 5'-tetraphosphate + (phosphate)n
Metals and ions: Mg2+ (maximal activity of polyphosphate synthesis, ATP and GTP synthesis, and guanosine 5'-tetraphosphate synthesis at 5.0, 2.0, 1.0 and 0.2 mM)
Activators (+): diphosphate (10 mM, 100% activation of guanosine 5'-tetraphosphate synthesis); Guanidine HCl (5 mM, 20% activation of guanosine 5'-tetraphosphate synthesis)
Inhibitors (-): diphosphate (10 mM, 66% inhibition of polyphosphate synthesis, 75% inhibition of GTP synthesis); GMP (competitive inhibition of polyphosphate 750 and GDP in guanosine 5'-tetraphosphate synthesis); Guanidine HCl (5 mM, 50% inhibition of polyphosphate synthesis); Polyphosphate (65 residues, competitive inhibition of polyphosphate 750 and GDP in guanosine 5'-tetraphosphate synthesis)
Ki: 0.0007 mM for GMP (pH 7.5, 37°C, competitive inhibition of GDP in guanosine 5'-tetraphosphate synthesis); 0.0012 mM for polyphosphate 65 (pH 7.5, 37°C, competitive inhibition of GDP in guanosine 5'-tetraphosphate synthesis); 0.0014 mM for GMP (pH 7.5, 37°C, competitive inhibition of polyphosphate 750 in guanosine 5'-tetraphosphate synthesis); 0.0076 mM for polyphosphate 65 (pH 7.5, 37°C, competitive inhibition of polyphosphate 750 in guanosine 5'-tetraphosphate synthesis)
KM: 0.035 mM for Polyphosphate (pH 7.5, 37°C, guanosine 5'-tetraphosphate synthesis); 0.16 mM for GDP (pH 7.5, 37°C, guanosine 5'-tetraphosphate synthesis)
kcat: 0.482 s-1 for GDP (pH 7.5, 37°C, guanosine 5'-tetraphosphate synthesis); 1.04 s-1 for Polyphosphate (pH 7.5, 37°C, guanosine 5'-tetraphosphate synthesis)
Variants: F488A (complete loss of all 4 polyphosphate kinase activities); P507A (complete loss of all 4 polyphosphate kinase activities); Q674A (complete loss of all 4 polyphosphate kinase activities); R375A (complete loss of all 4 polyphosphate kinase activities); R564A (complete loss of all 4 polyphosphate kinase activities); R621A (complete loss of all 4 polyphosphate kinase activities); S380A (complete loss of all 4 polyphosphate kinase activities); Y468A (120-140% of wild-type polyphosphate, GTP, and guanosine 5'-tetraphosphate synthesis activity, 20-50% of wild-type ATP synthesis activity)
Names used: PPK1 (i.e. polyphosphate kinase 1)

Kameda, A.; Shiba, T.; Kawazoe, Y.; Satoh, Y.; Ihara, Y.; Munekata, M.; Ishige, K.; Noguchi, T. A novel ATP regeneration system using polyphosphate-AMP phosphotransferase and polyphosphate kinase (2001), J. Biosci. Bioeng., 91, 557-563.
Organisms: Escherichia coli
Application: synthesis (used for an ATP regeneration system for acetyl-CoA synthesis)

Zhang, H.; Ishige, K.; Kornberg, A. A polyphosphate kinase (PPK2) widely conserved in bacteria (2002), Proc. Natl. Acad. Sci. USA, 99, 16678-16683.
Organisms: Pseudomonas aeruginosa
Protein: ppk2 (Q8GCQ3) (ppk2 (Q8GCQ3): polyphosphate kinase 2)
Substrates and products: ATP + (phosphate)n -> ADP + (phosphate)n+1 (polyphosphate kinase 1 and 2; product: polyphosphate with 200-800 residues); ATP + (phosphate)n -> ADP + (phosphate)n+1 (polyphosphate kinase 1 and 2; product: poyphosphate with 500-800 residues); GTP + (phosphate)n -> GDP + (phosphate)n+1 (polyphosphate kinase 2)
Metals and ions: Mg2+; Mg2+ (polyphosphate kinase 2, preferred in ATP synthesis over Mn2+); Mn2+ (polyphosphate kinase 2, 10 mM preferred in polyphosphate synthesis over Mg2+)
Activators (+): Polyphosphate (activation of polyphosphate kinase 2)
KM: 0.5 mM for ADP (pH 7.2, 37°C); 0.68 mM for GDP (pH 7.2, 37°C)
Specific activity: 0.0055 µmol/min/mg (polyphosphate kinase 2)
Subunits: x * 40800, deduced from nucleotide sequence
Molecular weight: 40800 Da (x * 40800, deduced from nucleotide sequence)
Cloning: expression of polyphosphate kinase 2 gene in Escherichia coli
Purification: heparin-Sepharose, GTP agarose, Mono Q, Mono S
Names used: PPK2 (i.e. polyphosphate kinase 2)

McMahon, K.D.; Dojka, M.A.; Pace, N.R.; Jenkins, D.; Keasling, J.D. Polyphosphate kinase from activated sludge performing enhanced biological phosphorus removal (2002), Appl. Environ. Microbiol., 68, 4971-4978.
Organisms: Rhodocyclus sp.
Protein: ppk (Q8KT80) (Rhodocyclus-like beta-Proteobacteria enriched in activating sludge carrying out enhanced biological phosphorus removal)
Substrates and products: ATP + (phosphate)n <=> ADP + (phosphate)n+1 (very slow reverse reaction)
Metals and ions: Mg2+ (recombinant polyphosphate kinase, maximal activity at 10 mM)
KM: 1.2 mM for ATP (pH 7.2, room temperature, recombinant polyphosphate kinase)
Specific activity: 0.034 µmol/min/mg (recombinant polyphosphate kinase)
Molecular weight: 75000 Da (recombinant polyphosphate kinase, gel filtration)
pH optimum: 7.4 (recombinant polyphosphate kinase)
pH range: 5-9 (recombinant polyphosphate kinase)
Temperature optimum: 30 °C (recombinant polyphosphate kinase)
Cloning: expression of type I polyphosphate kinase in Escherichia coli

Mullan, A.; Quinn, J.P.; McGrath, J.W. A nonradioactive method for the assay of polyphosphate kinase activity and its application in the study of polyphosphate metabolism in Burkholderia cepacia (2002), Anal. Biochem., 308, 294-299.
Organisms: Burkholderia cepacia
Substrates and products: ATP + (phosphate)n <=> ADP + (phosphate)n+1 (no activity with CTP, GTP and TTP)
Metals and ions: Mg2+ (maximal activation at 10 mM); Mn2+ (can replace Mg2+ to some extent)
Inhibitors (-): ADP (0.025 mM, 0.05 mM, 0.1 mM and 0.25 mM, 56%, 68%, 77% and 100% inhibition, respectively of polyphosphate synthesis in crude extracts)
KM: 0.83 mM for ATP (pH 7.0, 20°C, polyphosphate kinase activity in cell extracts, detrmined with Robinson and Wood method); 1.18 mM for ATP (pH 7.0, 20°C, polyphosphate kinase activity in cell extracts, kinetic analysis)
Specific activity: 0.13 µmol/min/mg (polyphosphate kinase activity in crude extracts measured with a modified toluidine blue assay)
pH optimum: 7
pH range: 5.5-8 (approx. 10% of maximal activity at pH 5.5 and pH 8.0 respectively)
Temperature optimum: 37 °C

Zhu, Y.; Lee, S.S.; Xu, W. Crystallization and characterization of polyphosphate kinase from Escherichia coli (2003), Biochem. Biophys. Res. Commun., 305, 997-1001.
Organisms: Escherichia coli
Molecular weight: 275000 Da (dynamic light scattering)
Crystal structure: hanging drop vapor diffusion method at room temperatur, long rod crystals appear after 3 days in a mixture of 0.005 ml protein and 0.005 ml reservoir solution consisting of 12-14% hexandiol, 10 mM dithiothreitol, 100 mM Tris-HCl, pH 7.5, crystals of polyphosphate kinase complexed with AMP-PNP diffract to 2.5 A resolution
Purification: recombinant His-tagged polyphosphate kinase, Ni-NTA affinity column

Zago, A.; Chugani, S.; Chakrabarty, A.M. Cloning and characterization of polyphosphate kinase and exopolyphosphatase genes from Pseudomonas aeruginosa 8830 (1999), Appl. Environ. Microbiol., 65, 2065-2071.
Organisms: Pseudomonas aeruginosa, Pseudomonas aeruginosa 8830
Protein: ppk (P0DP45) [Pseudomonas aeruginosa, Pseudomonas aeruginosa 8830]
Natural substrates and products: ADP + (phosphate)n+1 -> ATP + (phosphate)n (enzyme is involved in polyphosphate synthesis. The polyphosphate kinase gene is transcribed from a sigma(E) dependent promoter, which could be responsive to environmental stresses) [Pseudomonas aeruginosa, Pseudomonas aeruginosa 8830]
Substrates and products: ADP + (phosphate)n+1 <=> ATP + (phosphate)n [Pseudomonas aeruginosa, Pseudomonas aeruginosa 8830]
Subunits: x * 60000, denatured His-tagged protein [Pseudomonas aeruginosa]
Molecular weight: 60000 Da (x * 60000, denatured His-tagged protein) [Pseudomonas aeruginosa]
Cloning: expression in Escherichia coli [Pseudomonas aeruginosa]
Purification: recombinant [Pseudomonas aeruginosa]
Names used: PPK [Pseudomonas aeruginosa]